Curated chemical-gene interactions, Comparative Toxicogenomics Database
Organism: Rattus norvegicus

Effects on cell and tissue processes:
- bretylium affects the reaction [the compound results in increased regulation of blood pressure], in Arteries (PMID 4396129)
- the compound results in decreased regulation of blood pressure, in Arteries (PMID 4396129)
- the compound results in increased regulation of blood pressure, in Arteries (PMID 4396129)
- Phenoxybenzamine promotes the reaction [the compound results in increased regulation of blood pressure], in Arteries (PMID 4396129)
- Propranolol affects the reaction [the compound results in increased regulation of blood pressure], in Arteries (PMID 4396129)
- the compound results in decreased regulation of heart rate, in Heart (PMID 4396129)
- the compound results in increased regulation of heart rate, in Heart (PMID 4396129)
- the compound results in increased vasoconstriction, in Blood Vessels (PMID 4396129)

Compound: Cnidarian Venoms (MeSH D003064)
